TRAK1 (Homo sapiens): relations recorded in Comparative Toxicogenomics Database
This database curates links between chemicals and genes. Its gene-to-gene pairs are inferred by rule, often only because both genes are linked to the same chemical, so the cited papers may not show a direct effect.

TRAK1 is affected by CGP 52608 [PMID 28238834]; FR900359 [PMID 37730182]; N,N,N',N'-tetrakis(2-pyridylmethyl)ethylenediamine [PMID 12756304]; aflatoxin B1 [PMID 27153756]; benzo[a]pyrene [PMID 27901495]; butan-1-ol [PMID 29432896]; butanal [PMID 26079696]; cisplatin [PMID 27392435]; cobalt dichloride [PMID 19376846]; doxorubicin [PMID 29803840]; formaldehyde [PMID 23649840]; geraniol [PMID 27683099]; methyl methanesulfonate [PMID 23649840]; ochratoxin A [PMID 22124623]; paracetamol [PMID 22230336]; silicon dioxide [PMID 25895662]; tert-butyl hydroperoxide [PMID 15336504]; troglitazone [PMID 19140230]; valproic acid [PMID 21427059, 23179753, 25979313].
TRAK1 is in a complex with RORA.